Automatic matches of the figure's words to Homo sapiens gene names (unchecked): AGO2, EGFR, MYC, STAT3

Caption: Biological characterization of gene silenced by endogenous siRNA and exogenous siRNA. Dicer cleaves the dsRNA for the endogenous pathway and gives rise to siRNAs. Then siRNA molecule is incorporated into an RNA-induced silencing complex (RISC) in the cell cytoplasm, and the sense strand is cleaved by Argonaute-2. Next, the antisense strand of the activated RISC binds to and cleaves the target mRNA that is complementary to the antisense strand, preventing translation and thereby silencing gene expression. The activated RISC can be recycled, after several cycles of synthesis-cutting, the role of RNAi is continuously amplified, and finally, the target mRNA is completely degraded. For exogenous pathways, siRNA-carriers deliver siRNAs to glioma cells, and siRNA can be directly loaded into RISC without pre-treatment with the dicer enzyme. siRNA can silence cancer-related genes, thereby inhibiting cell growth and migration, reducing drug resistance, and improving anti-tumor immunity.
Paper: Small Interfering RNA for Gliomas Treatment: Overcoming Hurdles in Delivery. Xin-Qi Teng, et al. Front Cell Dev Biol. 2022;10:824299. PMC9304887, F1
Pathway figure: Small Interfering RNA for Gliomas Treatment: Overcoming Hurdles in Delivery
